Level of organisation: Molecular
Cell type: neuron
Organ: brain
Component: process signaling (GO:0023052), object neurotransmitter (CHEBI:25512), action decreased
Upstream events: Increase, intracellular calcium; Apoptosis; Increased, Intracellular Calcium overload; Mitochondrial ATP production, decreased
Downstream events: impaired, Learning and memory; Impairment, Learning and memory; Abnormal, Behavior
Taxa (evidence): Rattus norvegicus (moderate), Homo sapiens (moderate), Mus musculus (moderate)
Life stages: Birth to < 1 month (moderate), Adult (moderate)
Sex: Mixed (moderate)

Name: Disruption, neurotransmitter release
Key event 2151, AOP-Wiki

Part of:
- Neuron defect induced early behavioral change (AOP 471, as key event)
- Activation of MEK-ERK1/2 leads to deficits in learning and cognition via disrupted neurotransmitter release (AOP 499, as key event)
- Binding and activation of GPER leading to learning and memory impairments (AOP 535, as key event)
- DBDPE-induced inhibition of mitochondrial complex Ⅰ leading to population decline via neurotoxicity and metabotoxicity. (AOP 564, as key event)

How it works:
Any of various neurotransmitters or indicators of neurotransmission.

How it is measured or detected:
Weighed brain tissues were homogenized in a Potter-Elvehjem type A homogenizer with a teflon pestle using cold acidified n-butanol. The biogenic amines were extracted and estimated according to the procedure of Sadavongvivad (1970). The recovery experiments were done simultaneously. Recoveries for different standards were 92 + 3% for dopamine (DA), 80+ 5% for norepinephrine (NE) and 90 + 5% for 5-hydroxytryptamine (5-HT). Fluorescence was measured in a Aminco SPF-500 spectrofluorometer (Chandra et al., 1981).
BDNF quantitative real-time PCR. Hippocampal neuronal cultures were exposed to normal bath solution or 1.0 or 2.0μM Pb2+ for 5 days, and subsequently RNA was harvested according to manufacturer’s instructions (RNeasy; Qiagen), quantified by reading the absorbance at 260 nm, and converted to complementary DNA (cDNA) using 1 μg RNA according to manufacturer’s instructions (High Capacity Reverse Transcription Kit 4368814; Applied Biosystems). Quantitative real-time PCR (q-rtPCR) was performed in triplicate using TaqMan Gene Expression Assays (Applied Biosystems) with 50 ng cDNA using the following probes: Actin (Rat, Rn00667869_m1; Applied Biosystems) and BDNF exon I, exon II, exon IV, and exon IX (Applied Biosystems). Data were analyzed as previously described (Livak and Schmittgen, 2001), and results were expressed as fold change in gene expression relative to control (Stansfield and others 2012).
BDNF release via ELISA. Sandwich ELISAs were performed on DIV12 cell culture media using the BDNF Emax ImmunoAssay System kit (Promega, Madison, WI) according to the manufacturer’s instructions. BDNF content was interpolated from standard curve runs for each plate (linear range of 7.8–500 pg/ml). BDNF protein content was divided by total protein for each sample to determine the number of picograms of peptide per microgram of total protein (Stansfield and others 2012).
In vivo microdialysis is a well-established method for monitoring the extracellular levels of neurotransmitters in the CNS. This technique has been used extensively in neuroscience for almost 30 years (Westerink 1995; Ungerstedt 1991; Robinson 1991; Benveniste 1989; Benveniste and Huttemeier 1990; Di Chiara 1990). Microdialysis allows online estimates of neurotransmitters in living animals and is a suitable method for monitoring the extracellular levels of neurotransmitters during local administration of pharmacological agents (Hammarlund-Udenaes 2000). Older alternative in vivo methods for the study of neurotransmitter release are the push–pull technique used in the brain, (Singewald and Philippu 1998) spinal cord, (Zachariou and Goldstein 1997) and intrathecal space (Yaksh and Tyce 1980).

References:
Benveniste H, Huttemeier PC. Microdialysis: theory and application. Progr Neurobiol. 1990;35:195.
Benveniste H. Brain microdialysis. J Neurochem. 1989;52:1667.
Chandra, Satya V., et al. "Behavioral and neurochemical changes in rats simultaneously exposed to manganese and lead." Archives of Toxicology 49 (1981): 49-56.
Di Chiara G. In vivo brain dialysis of neurotransmitters. Trends Pharmacol Sci. 1990;11:116.
Hammarlund-Udenaes M. The use of microdialysis in CNS drug delivery studies: pharmacokinetic perspectives and results with analgesics and antiepileptics. Adv Drug Deliv Rev. 2000;45:283.
Kirstie H. Stansfield and others, Dysregulation of BDNF-TrkB Signaling in Developing Hippocampal Neurons by Pb2+: Implications for an Environmental Basis of Neurodevelopmental Disorders, Toxicological Sciences, Volume 127, Issue 1, May 2012, Pages 277–295, https://doi.org/10.1093/toxsci/kfs090
Robinson TJ. Microdialysis in the Neurosciences. Vol. 7. Elsevier; Amsterdam: 1991. Techniques in the behavioral and neural sciences.
Singewald N, Philippu A. Release of neurotransmitters in the locus coeruleus. Progr Neurobiol. 1998;56:237.
Ungerstedt U. Microdialysis: principles and applications for studies in animals and man. J Intern Med. 1991;230:365
Westerink BH. Brain microdialysis and its application for the study of animal behaviour. Behav Brain Res. 1995;70:103.
Yaksh TL, Tyce GM. Resting and K+-evoked release of serotonin and norephinephrine in vivo from the rat and cat spinal cord. Brain Res. 1980;192:133.
Zachariou V, Goldstein BD. Dynorphin-(1-8)inhibits the release of substance P-like immunoreactivity in the spinal cord of rats following a noxious mechanical stimulus. Eur J Pharmacol. 1997;323:159.